Target: ARID2
Organism: Homo sapiens
Identifier: Q68CP9
Protein name: AT-rich interactive domain-containing protein 2

Regulation collected from pathway and interaction resources:
1. ATR (Serine/threonine-protein kinase ATR) acts on ARID2 [SPIKE; PMID 17478428]
2. Signalling regulators without a cited paper, each acts on ARID2: ATM [SPIKE]
3. AR (Androgen receptor) regulates transcription of ARID2 [HTRIdb; PMID 20610535]
4. FOXP3 (Forkhead box protein P3) regulates transcription of ARID2 [HTRIdb; PMID 20554955]
5. hsa-miR-155-5p targets the mRNA of ARID2 [miRTarBase; PMID 18367535]
6. hsa-miR-922 targets the mRNA of ARID2 [miRTarBase; PMID 33786634]
7. Small molecules without a cited paper, each acts on ARID2: 11626560 [CancerDrugsDB]
8. Binding partners, no direction known: NFYC [SPIKE; PMID 20936779]; PBRM1 [HINT, IntAct, SPIKE; PMID 15985610, 35477757, 36496390]; SMARCA4 [HINT, HPRD, IntAct, SPIKE; PMID 15985610, 22140357, 35271311, 35477757, 36496390, 17145710]; SMARCB1 [HINT, IntAct, SPIKE; PMID 15985610, 30108113, 31759698, 33961781, 34591612, 35477757, 36496390, 17145710]; SMARCC1 [HINT, SPIKE; PMID 15985610, 24421395, 17145710]; SMARCC2 [HINT, SPIKE; PMID 15985610, 33961781, 35477757, 36496390, 17145710]; SMARCE1 [HINT, HPRD, IntAct, SPIKE; PMID 15985610, 33961781, 35477757, 36496390, 17145710]

Intercellular roles and location: intracellular